Text mining of the figure suggests these Homo sapiens genes: GPR101, GHRHR, GIPR, AIP
Text mining of the figure suggests these Mus musculus genes: Gpr101, Ghrhr, Gipr, Aip, Gh

Caption: Tumorigenic mechanisms in somatotroph cells. Several mechanisms increase cAMP production, which is key for somatotroph tumorigenesis. Hormones bind to receptors, including GHRH-R, SSTR, GPR101, and GIPR, on the somatotroph cell membrane and increase the activation of adenylyl cyclase through Gsα. The consequent increase in cAMP production leads to the dissociation of the regulatory subunits of PKA from the catalytic subunits, which then translocate to phosphorylate CREB in the nucleus and other targets, leading to increased GH expression and cell proliferation. Gsα activation induced by GNAS mutations also leads to upregulation of the cAMP pathway. In addition, ectopic expression of GIPR may lead to an activated cAMP pathway, and GPR101 is a Gsα-coupled constitutively active receptor that leads to increased cAMP signaling. AIP, aryl hydrocarbon receptor-interacting protein; ATP, adenosine triphosphate; C, catalytic subunit; cAMP, cyclic adenosine monophosphate; CREB, cAMP response element; GHRH, growth hormone-releasing hormone; GHRH-R, GHRH receptor; GIPR, gastric inhibitory polypeptide receptor; GPR101, G protein-coupled receptor 101; Gsα, G protein stimulatory alpha subunit; GTP, guanine triphosphate; PKA, protein kinase A; R, regulatory subunit; SSTR, somatostatin receptor; ZAC1, zinc finger protein PLAGL1.
Paper: Genetic and Epigenetic Causes of Pituitary Adenomas. Mengqi Chang, et al. Front Endocrinol (Lausanne). 2020;11:596554. PMC7870789, F1
Pathway figure: Tumorigenic mechanisms in somatotroph cells
